Pathway: glycerophospholipid metabolism
Organism: Streptococcus pyogenes serotype M3 (strain ATCC BAA-595 / MGAS315)

Class: Membrane lipid metabolism

Member: Glycerol-3-phosphate dehydrogenase [NAD(P)+], gene gpsA (SpyM3_0161), UniProt P0DB22, EC 1.1.1.94
  dihydroxyacetone phosphate + NADH + H(+) => sn-glycerol 3-phosphate + NAD(+) [RHEA:11092]
  dihydroxyacetone phosphate + NADPH + H(+) => sn-glycerol 3-phosphate + NADP(+) [RHEA:11096]
  Location: Cytoplasm
  Evidence for the pathway: by sequence model
